Pathway: protein lipoylation via endogenous pathway
Organism: Shewanella baltica (strain OS185)

Class: Protein modification

Sub-pathway: protein N(6)-(lipoyl)lysine from octanoyl-[acyl-carrier-protein]
Step 1 of 2: Octanoyltransferase, gene lipB (Shew185_3323), UniProt A6WRL1, EC 2.3.1.181
  octanoyl-[ACP] + L-lysyl-[protein] = N(6)-octanoyl-L-lysyl-[protein] + holo-[ACP] + H(+) [RHEA:17665]
  Location: Cytoplasm
  Evidence for the pathway: by sequence model
Step 2 of 2: Lipoyl synthase, gene lipA (Shew185_3324), UniProt A6WRL2, EC 2.8.1.8
  [[Fe-S] cluster scaffold protein carrying a second [4Fe-4S](2+) cluster] + N(6)-octanoyl-L-lysyl-[protein] + 2 oxidized [2Fe-2S]-[ferredoxin] + 2 S-adenosyl-L-methionine + 4 H(+) = [[Fe-S] cluster scaffold protein] + N(6)-[(R)-dihydrolipoyl]-L-lysyl-[protein] + 4 Fe(3+) + 2 hydrogen sulfide + 2 5'-deoxyadenosine + 2 L-methionine + 2 reduced [2Fe-2S]-[ferredoxin] [RHEA:16585]
  Cofactors: [4Fe-4S] cluster
  Location: Cytoplasm
  Evidence for the pathway: by sequence model
